Schematic elucidation of IL-33
Interleukin-33 in Malignancies: Friends or Foes?. Jia-Xin Shen, et al. Front Immunol. 2018;9:3051. PMC6306406, F1

The schematic elucidation of IL-33. (A) The schematic structure of IL-33 protein and its critical domains. (B) The pathway involved IL-33 and its receptor. (A) IL-33 gene is constitutively located on the short arm of chromosome 9 at 9p24.1. The structure of IL-33 protein contains two evolutionary conserved domains: a chromatin-binding motif, and a cleavage site for inflammatory proteases and apoptotic caspases. (B) The release mechanisms of IL-33 can occur by mechanical and oxidative stress, necrotic cell death, or cell activation that functions as an alarmin. IL-33 is rapidly released from cells during necrosis or tissue injury, and signals through a cell surface receptor complex, ST2 (IL-1 receptor-like 1, IL1RL1) and IL1RAcP (IL-1 receptor accessory protein), to initiate inflammatory pathways in immune cells. This clustered domain recruits signaling adaptor and kinases (including MyD88, IRAK1/4, TRAF6) in order to activate the transcription factors in tumor cells. The possible results would be a generated cancer-related inflammatory microenvironment, with tumor-promoting effects.

Text mining of the figure suggests these Homo sapiens genes: IL33, ST2, IL1RAP, MYD88, IRAK1, IRAK4, TRAF6
